Arsenic Trioxide (part 24 of 26)
Homo sapiens, Comparative Toxicogenomics Database, MeSH D000077237

- Arsenic Trioxide inhibits the reaction [PDGFB protein results in increased positive regulation of fibroblast migration], in Lung, Fibroblasts (PMID 35276128)
- Arsenic Trioxide inhibits the reaction [PDGFB protein results in increased positive regulation of fibroblast proliferation], in Lung, Fibroblasts (PMID 35276128)
- Arsenic Trioxide promotes the reaction [tetraarsenic tetrasulfide results in decreased positive regulation of G1/S transition of mitotic cell cycle], in Myeloid Progenitor Cells, Cell Line, Tumor (PMID 26110921)
- Arsenic Trioxide results in decreased positive regulation of G1/S transition of mitotic cell cycle, in Myeloid Progenitor Cells, Cell Line, Tumor (PMID 26110921)
- Arsenic Trioxide results in increased positive regulation of G1/S transition of mitotic cell cycle, in Caco-2 Cells (PMID 29355690)
- tetraarsenic tetrasulfide promotes the reaction [Arsenic Trioxide results in decreased positive regulation of G1/S transition of mitotic cell cycle], in Myeloid Progenitor Cells, Cell Line, Tumor (PMID 26110921)
- Arsenic Trioxide results in decreased positive regulation of G2/M transition of mitotic cell cycle, in Lung, Cell Line, Tumor (PMID 24004876)
- Arsenic Trioxide results in decreased positive regulation of G2/M transition of mitotic cell cycle, in Neural Stem Cells, Cell Line, Tumor (PMID 27840903)
- Arsenic Trioxide inhibits the reaction [INS protein results in increased positive regulation of glucose import], in Hepatocytes, Cell Line (PMID 35226250)
- AS3MT mRNA promotes the reaction [Arsenic Trioxide inhibits the reaction [INS protein results in increased positive regulation of glucose import]], in Hepatocytes, Cell Line (PMID 35226250)
- IGF2BP2 protein promotes the reaction [Arsenic Trioxide inhibits the reaction [INS protein results in increased positive regulation of glucose import]], in Hepatocytes, Cell Line (PMID 35226250)
- METTL14 protein promotes the reaction [Arsenic Trioxide inhibits the reaction [INS protein results in increased positive regulation of glucose import]], in Hepatocytes, Cell Line (PMID 35226250)
- N-(1,2,3,5,6,7-hexahydro-S-indacen-4-ylcarbamoyl)-4-(2-hydroxy-2-propanyl)-2-furansulfonamide inhibits the reaction [Arsenic Trioxide inhibits the reaction [INS protein results in increased positive regulation of glucose import]], in Hepatocytes, Cell Line (PMID 35226250)
- allicin inhibits the reaction [Arsenic Trioxide results in decreased positive regulation of glutathione peroxidase activity], in Liver (PMID 27561292)
- Arsenic Trioxide results in decreased positive regulation of glutathione peroxidase activity, in Liver (PMID 27561292)
- AG 1879 promotes the reaction [[Arsenic Trioxide co-treated with Tretinoin] results in increased positive regulation of granulocyte differentiation], in Myeloid Progenitor Cells, Cell Line, Tumor (PMID 24953245)
- [Arsenic Trioxide co-treated with Tretinoin] results in increased positive regulation of granulocyte differentiation, in Myeloid Progenitor Cells, Cell Line, Tumor (PMID 24953245)
- 3-methyladenine inhibits the reaction [Arsenic Trioxide results in increased positive regulation of hepatic stellate cell activation], in Hepatic Stellate Cells, Cell Line (PMID 30677399)
- Arsenic Trioxide results in increased positive regulation of hepatic stellate cell activation, in Hepatic Stellate Cells, Cell Line (PMID 30677399)
- MK-886 inhibits the reaction [Arsenic Trioxide results in increased positive regulation of hepatic stellate cell activation], in Hepatic Stellate Cells, Cell Line (PMID 30677399)
- Taurine inhibits the reaction [Arsenic Trioxide results in increased positive regulation of hepatic stellate cell activation], in Hepatic Stellate Cells, Cell Line (PMID 30677399)
- Arsenic Trioxide promotes the reaction [KAT2A protein results in increased positive regulation of histone H3-K9 acetylation], in HEK293 Cells (PMID 25574600)
- [Valproic Acid co-treated with Arsenic Trioxide] results in decreased positive regulation of histone H3-K9 dimethylation, in Precursor Cells, B-Lymphoid, Cell Line, Tumor (PMID 25815518)
- Arsenic Trioxide results in increased positive regulation of histone H4 acetylation, in Myeloid Progenitor Cells, Cell Line, Tumor (PMID 27189198)
- Arsenic Trioxide results in increased positive regulation of inflammatory response, in Umbilical Veins, Human Umbilical Vein Endothelial Cells, Cells, Cultured (PMID 27750169)
- Arsenic Trioxide results in increased positive regulation of inflammatory response, in Caco-2 Cells (PMID 29355690)
- Arsenic Trioxide inhibits the reaction [INS protein results in increased positive regulation of insulin receptor signaling pathway], in Hepatocytes, Cell Line (PMID 35226250)
- AS3MT mRNA promotes the reaction [Arsenic Trioxide inhibits the reaction [INS protein results in increased positive regulation of insulin receptor signaling pathway]], in Hepatocytes, Cell Line (PMID 35226250)
- IGF2BP2 protein promotes the reaction [Arsenic Trioxide inhibits the reaction [INS protein results in increased positive regulation of insulin receptor signaling pathway]], in Hepatocytes, Cell Line (PMID 35226250)
- METTL14 protein promotes the reaction [Arsenic Trioxide inhibits the reaction [INS protein results in increased positive regulation of insulin receptor signaling pathway]], in Hepatocytes, Cell Line (PMID 35226250)
- N-(1,2,3,5,6,7-hexahydro-S-indacen-4-ylcarbamoyl)-4-(2-hydroxy-2-propanyl)-2-furansulfonamide inhibits the reaction [Arsenic Trioxide inhibits the reaction [INS protein results in increased positive regulation of insulin receptor signaling pathway]], in Hepatocytes, Cell Line (PMID 35226250)
- Arsenic Trioxide inhibits the reaction [CpG ODN 2216 results in increased positive regulation of interferon-alpha production], in Dendritic Cells (PMID 32642412)
- Arsenic Trioxide inhibits the reaction [CPG-oligonucleotide results in increased positive regulation of interferon-alpha production], in Dendritic Cells (PMID 32642412)
- Arsenic Trioxide inhibits the reaction [AICA ribonucleotide results in increased positive regulation of intracellular signal transduction], in Cell Line, Tumor (PMID 23469683)
- Arsenic Trioxide results in increased positive regulation of JNK cascade, in B-Lymphocytes, Cell Line, Tumor (PMID 27829220)
- cobaltiprotoporphyrin promotes the reaction [Arsenic Trioxide results in increased positive regulation of JNK cascade], in B-Lymphocytes, Cell Line, Tumor (PMID 27829220)
- HMOX1 protein promotes the reaction [Arsenic Trioxide results in increased positive regulation of JNK cascade], in B-Lymphocytes, Cell Line, Tumor (PMID 27829220)
- MT2A protein inhibits the reaction [Arsenic Trioxide affects positive regulation of JNK cascade], in Myoblasts, Cardiac, Cell Line (PMID 23664956)
- Arsenic Trioxide results in increased positive regulation of JUN kinase activity, in Cell Line, Tumor (PMID 21327864)
- cobaltiprotoporphyrin inhibits the reaction [Arsenic Trioxide results in increased positive regulation of JUN kinase activity], in Cell Line, Tumor (PMID 21327864)
- NFE2L2 protein inhibits the reaction [Arsenic Trioxide results in increased positive regulation of JUN kinase activity], in Cell Line, Tumor (PMID 21327864)
- zinc protoporphyrin promotes the reaction [Arsenic Trioxide results in increased positive regulation of JUN kinase activity], in Cell Line, Tumor (PMID 21327864)
- Arsenic Trioxide results in increased positive regulation of leukocyte differentiation, in Leukocytes (PMID 23208507)
- Arsenic Trioxide results in increased positive regulation of lipid catabolic process, in Brain, Stem Cells, Bone Marrow, Epithelial Cells, Cell Line, Tumor (PMID 38266058)
- Deferoxamine inhibits the reaction [Arsenic Trioxide results in increased positive regulation of lipid catabolic process], in Brain, Stem Cells, Bone Marrow, Epithelial Cells, Cell Line, Tumor (PMID 38266058)
- Arsenic Trioxide results in increased positive regulation of MAPK cascade, in Cells, Cultured (PMID 23253724)
- Arsenic Trioxide results in increased positive regulation of MAPK cascade, in Monocytes (PMID 23253724)
- Arsenic Trioxide results in increased positive regulation of MAPK cascade, in Fibroblasts (PMID 23253724)
- MT2A protein inhibits the reaction [Arsenic Trioxide affects positive regulation of MAPK cascade], in Myocytes, Cardiac (PMID 23664956)
- MT2A protein inhibits the reaction [Arsenic Trioxide affects positive regulation of MAP kinase activity], in Myocytes, Cardiac (PMID 23664956)
- [Arsenic Trioxide co-treated with Deoxyglucose] results in increased positive regulation of mitochondrial membrane permeability involved in apoptotic process, in Cell Line, Tumor (PMID 23041229)
- Arsenic Trioxide results in increased positive regulation of mitochondrial membrane permeability involved in apoptotic process, in Cell Line, Tumor (PMID 23041229)
- [Arsenic Trioxide co-treated with Ascorbic Acid co-treated with Disulfiram] results in decreased positive regulation of mitochondrial membrane potential, in Pancreas, Cell Line, Tumor (PMID 24126434)
- [Arsenic Trioxide co-treated with benzyloxycarbonylleucyl-leucyl-leucine aldehyde] results in decreased positive regulation of mitochondrial membrane potential, in U937 Cells (PMID 25446377)
- Arsenic Trioxide promotes the reaction [Genistein results in decreased positive regulation of mitochondrial membrane potential], in Myeloid Progenitor Cells, Cell Line, Tumor (PMID 25144547)
- Arsenic Trioxide promotes the reaction [PD 173074 results in decreased positive regulation of mitochondrial membrane potential], in Lung, Epithelial Cells, Cell Line, Tumor (PMID 27794399)
- Arsenic Trioxide promotes the reaction [Resveratrol results in decreased positive regulation of mitochondrial membrane potential], in Myeloid Progenitor Cells, Cell Line, Tumor (PMID 25144547)
- Arsenic Trioxide results in decreased positive regulation of mitochondrial membrane potential, in HEK293 Cells (PMID 25574600)
- Arsenic Trioxide results in decreased positive regulation of mitochondrial membrane potential, in Blood Platelets (PMID 24466103)
- Arsenic Trioxide results in decreased positive regulation of mitochondrial membrane potential, in Myeloid Progenitor Cells, Cell Line, Tumor (PMID 25144547)
- Arsenic Trioxide results in decreased positive regulation of mitochondrial membrane potential, in Neuroglia, Cell Line, Tumor (PMID 24276018)
- Arsenic Trioxide results in decreased positive regulation of mitochondrial membrane potential, in U937 Cells (PMID 25446377)
- Genistein promotes the reaction [Arsenic Trioxide results in decreased positive regulation of mitochondrial membrane potential], in Myeloid Progenitor Cells, Cell Line, Tumor (PMID 25144547)
- GLS2 protein promotes the reaction [Arsenic Trioxide results in decreased positive regulation of mitochondrial membrane potential], in Neuroglia, Cell Line, Tumor (PMID 24276018)
- GLS protein inhibits the reaction [Arsenic Trioxide results in decreased positive regulation of mitochondrial membrane potential], in Neuroglia, Cell Line, Tumor (PMID 24276018)
- [PD 173074 results in increased susceptibility to Arsenic Trioxide] which results in decreased positive regulation of mitochondrial membrane potential, in Lung, Epithelial Cells, Cell Line, Tumor (PMID 27794399)
- Resveratrol promotes the reaction [Arsenic Trioxide results in decreased positive regulation of mitochondrial membrane potential], in Myeloid Progenitor Cells, Cell Line, Tumor (PMID 25144547)
- [Valproic Acid co-treated with Vincristine] inhibits the reaction [benzyloxycarbonylleucyl-leucyl-leucine aldehyde inhibits the reaction [Arsenic Trioxide results in increased positive regulation of mitochondrial membrane potential]], in Lymphocytes, Cell Line, Tumor (PMID 25446377)
- [Valproic Acid co-treated with Vincristine] promotes the reaction [[Arsenic Trioxide co-treated with benzyloxycarbonylleucyl-leucyl-leucine aldehyde] results in decreased positive regulation of mitochondrial membrane potential], in Lymphocytes, Cell Line, Tumor (PMID 25446377)
- [Valproic Acid co-treated with Vincristine] promotes the reaction [Arsenic Trioxide results in decreased positive regulation of mitochondrial membrane potential], in Lymphocytes, Cell Line, Tumor (PMID 25446377)
- 3-(2,4-dichloro-5-methoxyphenyl)-2-sulfanyl-4(3H)-quinazolinone inhibits the reaction [Arsenic Trioxide results in increased positive regulation of mitophagy], in Hep G2 Cells (PMID 27318970)
- 3-(2,4-dichloro-5-methoxyphenyl)-2-sulfanyl-4(3H)-quinazolinone inhibits the reaction [[Arsenic Trioxide results in increased positive regulation of mitophagy] which results in decreased expression of PTGS2 protein], in Hep G2 Cells (PMID 27318970)
- Arsenic Trioxide results in increased positive regulation of mitophagy, in Hep G2 Cells (PMID 27318970)
- [Arsenic Trioxide results in increased positive regulation of mitophagy] which results in decreased expression of PTGS2 protein, in Hep G2 Cells (PMID 27318970)
- Cyclosporine inhibits the reaction [Arsenic Trioxide results in increased positive regulation of mitophagy], in Hep G2 Cells (PMID 27318970)
- Cyclosporine inhibits the reaction [[Arsenic Trioxide results in increased positive regulation of mitophagy] which results in decreased expression of PTGS2 protein], in Hep G2 Cells (PMID 27318970)
- Arsenic Trioxide results in decreased positive regulation of mitotic cell cycle, in Lung, Cell Line, Tumor (PMID 26671917)
- Arsenic Trioxide results in decreased positive regulation of mitotic cell cycle, in Neuroglia, Cell Line, Tumor (PMID 24685274)
- Arsenic Trioxide results in increased positive regulation of mitotic cell cycle, in Cervix Uteri, Epithelial Cells, Cell Line, Tumor (PMID 25728215)
- Arsenic Trioxide promotes the reaction [tetraarsenic tetrasulfide results in increased positive regulation of myeloid leukocyte differentiation], in Myeloid Progenitor Cells, Cell Line, Tumor (PMID 26110921)
- Arsenic Trioxide results in increased positive regulation of myeloid leukocyte differentiation, in Myeloid Progenitor Cells, Cell Line, Tumor (PMID 26110921)
- tetraarsenic tetrasulfide promotes the reaction [Arsenic Trioxide results in increased positive regulation of myeloid leukocyte differentiation], in Myeloid Progenitor Cells, Cell Line, Tumor (PMID 26110921)
- Arsenic Trioxide inhibits the reaction [TGFB1 protein results in increased positive regulation of myofibroblast differentiation], in Lung, Fibroblasts (PMID 35276128)
- Arsenic Trioxide results in increased positive regulation of necroptotic process, in Lung (PMID 36509116)
- Arsenic Trioxide results in increased positive regulation of necroptotic process, in Liver, Cell Line, Tumor (PMID 38684648)
- Arsenic Trioxide results in increased positive regulation of necroptotic process, in A549 Cells (PMID 37230480)
- [Arsenic Trioxide co-treated with Ascorbic Acid co-treated with Disulfiram] results in increased positive regulation of necrotic cell death, in Pancreas, Cell Line, Tumor (PMID 24126434)
- [Arsenic Trioxide co-treated with Buthionine Sulfoximine] results in increased positive regulation of necrotic cell death, in HL-60 Cells (PMID 24307199)
- Arsenic Trioxide promotes the reaction [bromopyruvate results in increased positive regulation of necrotic cell death], in HL-60 Cells (PMID 24307199)
- [Arsenic Trioxide results in increased expression of and results in increased secretion of IL1B protein] which results in increased positive regulation of neuron apoptotic process, in Neural Stem Cells, Cell Line, Tumor (PMID 27174766)
- Arsenic Trioxide results in increased positive regulation of neuron apoptotic process, in Neural Stem Cells, Cell Line, Tumor (PMID 27174766)
- IL1RN protein inhibits the reaction [[Arsenic Trioxide results in increased secretion of IL1B protein] which results in increased positive regulation of neuron apoptotic process], in Neural Stem Cells, Cell Line, Tumor (PMID 27174766)
- Arsenic Trioxide results in decreased positive regulation of NF-kappaB transcription factor activity, in Liver, Cell Line, Tumor (PMID 25196641)
- [Arsenic Trioxide results in increased expression of MIR491 mRNA] which results in decreased positive regulation of NF-kappaB transcription factor activity, in Liver, Cell Line, Tumor (PMID 25196641)
- Arsenic Trioxide results in decreased positive regulation of nitric oxide biosynthetic process, in Umbilical Veins, Human Umbilical Vein Endothelial Cells, Cells, Cultured (PMID 27750169)
- Arsenic Trioxide results in increased positive regulation of osteoblast differentiation, in Mesenchymal Stem Cells (PMID 21257625)
- Arsenic Trioxide results in increased positive regulation of osteoblast differentiation, in Cells, Cultured (PMID 21257625)
- Arsenic Trioxide results in increased positive regulation of p38MAPK cascade, in Cell Line, Tumor (PMID 21327864)
- Arsenic Trioxide results in increased positive regulation of p38MAPK cascade, in B-Lymphocytes, Cell Line, Tumor (PMID 27829220)
- cobaltiprotoporphyrin inhibits the reaction [Arsenic Trioxide results in increased positive regulation of p38MAPK cascade], in Cell Line, Tumor (PMID 21327864)
- HMOX1 protein inhibits the reaction [Arsenic Trioxide results in increased positive regulation of p38MAPK cascade], in B-Lymphocytes, Cell Line, Tumor (PMID 27829220)
- MT2A protein inhibits the reaction [Arsenic Trioxide affects positive regulation of p38MAPK cascade], in Myoblasts, Cardiac, Cell Line (PMID 23664956)
- NFE2L2 protein inhibits the reaction [Arsenic Trioxide results in increased positive regulation of p38MAPK cascade], in Cell Line, Tumor (PMID 21327864)
- zinc protoporphyrin promotes the reaction [Arsenic Trioxide results in increased positive regulation of p38MAPK cascade], in Cell Line, Tumor (PMID 21327864)
- zinc protoporphyrin promotes the reaction [Arsenic Trioxide results in increased positive regulation of p38MAPK cascade], in B-Lymphocytes, Cell Line, Tumor (PMID 27829220)
- Arsenic Trioxide results in increased positive regulation of phosphatidylinositol 3-kinase signaling, in Cell Line, Tumor (PMID 21649584)
- Arsenic Trioxide inhibits the reaction [Adenosine Diphosphate results in increased positive regulation of platelet aggregation], in Blood Platelets (PMID 24466103)
- Arsenic Trioxide results in decreased positive regulation of platelet aggregation, in Blood Platelets (PMID 24466103)
- [Arsenic Trioxide results in decreased positive regulation of thrombin-activated receptor signaling pathway] which results in decreased positive regulation of platelet aggregation, in Blood Platelets (PMID 24466103)
- Arsenic Trioxide results in increased positive regulation of proteasomal protein catabolic process, in Leukocytes (PMID 23208507)
- Arsenic Trioxide results in increased positive regulation of proteasomal ubiquitin-dependent protein catabolic process, in Cells, Cultured (PMID 23028697)
- Arsenic Trioxide results in increased positive regulation of proteasomal ubiquitin-dependent protein catabolic process, in HeLa Cells (PMID 20943951)
- [Arsenic Trioxide results in increased positive regulation of proteasomal ubiquitin-dependent protein catabolic process] which results in increased degradation of PML protein, in HeLa Cells (PMID 20943951)
- Arsenic Trioxide results in increased positive regulation of protein catabolic process, in Cell Line, Tumor (PMID 22406621, 22898604, 23271742)
- [Arsenic Trioxide co-treated with Chloroquine] results in increased positive regulation of protein export from nucleus, in Myeloid Progenitor Cells, Cell Line, Tumor (PMID 33070465)
- [[Arsenic Trioxide co-treated with Chloroquine] results in increased positive regulation of protein export from nucleus] which affects the localization of ABL1 protein mutant form, in Myeloid Progenitor Cells, Cell Line, Tumor (PMID 33070465)
- Arsenic Trioxide results in increased positive regulation of protein export from nucleus, in Myeloid Progenitor Cells, Cell Line, Tumor (PMID 33070465)
- [Arsenic Trioxide results in increased positive regulation of protein export from nucleus] which affects the localization of ABL1 protein mutant form, in Myeloid Progenitor Cells, Cell Line, Tumor (PMID 33070465)
- [Arsenic Trioxide results in increased positive regulation of protein export from nucleus] which affects the localization of BECN1 protein, in Myeloid Progenitor Cells, Cell Line, Tumor (PMID 33070465)
- [Arsenic Trioxide results in increased positive regulation of protein export from nucleus] which affects the localization of SQSTM1 protein, in Myeloid Progenitor Cells, Cell Line, Tumor (PMID 33070465)
- [Arsenic Trioxide results in increased positive regulation of protein export from nucleus] which affects the localization of XPO1 protein, in Myeloid Progenitor Cells, Cell Line, Tumor (PMID 33070465)
- Arsenic Trioxide affects the reaction [AICA ribonucleotide results in increased positive regulation of protein kinase activity], in Cell Line, Tumor (PMID 23469683)
- Arsenic Trioxide inhibits the reaction [Deoxyglucose results in increased positive regulation of protein kinase B signaling], in Cell Line, Tumor (PMID 23041229)
- Arsenic Trioxide results in decreased positive regulation of protein kinase B signaling, in Lung, Epithelial Cells, Cell Line, Tumor (PMID 27794399)
- [PD 173074 results in increased susceptibility to Arsenic Trioxide] which results in decreased positive regulation of protein kinase B signaling, in Lung, Epithelial Cells, Cell Line, Tumor (PMID 27794399)
- [PD 173074 results in increased susceptibility to Arsenic Trioxide] which results in decreased positive regulation of protein kinase B signaling, in Lung, Epithelial Cells, Cell Line, Tumor, Heterografts (PMID 27794399)
- [Vorinostat co-treated with Arsenic Trioxide] results in decreased positive regulation of protein kinase B signaling, in Myeloid Progenitor Cells, Cell Line, Tumor (PMID 27189198)
- Arsenic Trioxide promotes the reaction [[SQSTM1 protein binds to FLT3 protein mutant form] which results in increased positive regulation of protein localization to lysosome], in Monocytes, Cell Line, Tumor (PMID 32284743)
- Arsenic Trioxide results in increased positive regulation of protein localization to nucleus, in Hepatocytes, Cell Line (PMID 35226250)
- [Arsenic Trioxide results in increased positive regulation of protein localization to nucleus] which affects the localization of IGF2BP2 protein, in Hepatocytes, Cell Line (PMID 35226250)
- [Arsenic Trioxide results in increased positive regulation of protein localization to nucleus] which affects the localization of METTL14 protein, in Hepatocytes, Cell Line (PMID 35226250)
- AS3MT mRNA promotes the reaction [Arsenic Trioxide results in increased positive regulation of protein localization to nucleus], in Hepatocytes, Cell Line (PMID 35226250)
- AS3MT mRNA promotes the reaction [[Arsenic Trioxide results in increased positive regulation of protein localization to nucleus] which affects the localization of IGF2BP2 protein], in Hepatocytes, Cell Line (PMID 35226250)
- AS3MT mRNA promotes the reaction [[Arsenic Trioxide results in increased positive regulation of protein localization to nucleus] which affects the localization of METTL14 protein], in Hepatocytes, Cell Line (PMID 35226250)
- Arsenic Trioxide results in increased positive regulation of protein localization to plasma membrane, in Precursor Cells, B-Lymphoid, Cell Line, Tumor (PMID 24956101)
- Arsenic Trioxide results in increased positive regulation of protein localization to plasma membrane, in Human Umbilical Vein Endothelial Cells (PMID 31274337)
- [Arsenic Trioxide results in increased positive regulation of protein localization to plasma membrane] which affects the localization of CAPN1 protein, in Human Umbilical Vein Endothelial Cells (PMID 31274337)
- [Arsenic Trioxide results in increased positive regulation of protein localization to plasma membrane] which affects the localization of MMP9 protein, in Precursor Cells, B-Lymphoid, Cell Line, Tumor (PMID 24956101)
- benzyloxycarbonyl-valyl-alanyl-aspartyl-fluoromethane inhibits the reaction [Arsenic Trioxide results in increased positive regulation of protein localization to plasma membrane], in Precursor Cells, B-Lymphoid, Cell Line, Tumor (PMID 24956101)
- benzyloxycarbonyl-valyl-alanyl-aspartyl-fluoromethane inhibits the reaction [[Arsenic Trioxide results in increased positive regulation of protein localization to plasma membrane] which affects the localization of MMP9 protein], in Precursor Cells, B-Lymphoid, Cell Line, Tumor (PMID 24956101)
- calpain inhibitor 2 inhibits the reaction [Arsenic Trioxide results in increased positive regulation of protein localization to plasma membrane], in Human Umbilical Vein Endothelial Cells (PMID 31274337)
- calpain inhibitor 2 inhibits the reaction [[Arsenic Trioxide results in increased positive regulation of protein localization to plasma membrane] which affects the localization of CAPN1 protein], in Human Umbilical Vein Endothelial Cells (PMID 31274337)
- CD44 protein promotes the reaction [Arsenic Trioxide results in increased positive regulation of protein localization to plasma membrane], in Precursor Cells, B-Lymphoid, Cell Line, Tumor (PMID 24956101)
- CD44 protein promotes the reaction [[Arsenic Trioxide results in increased positive regulation of protein localization to plasma membrane] which affects the localization of MMP9 protein], in Precursor Cells, B-Lymphoid, Cell Line, Tumor (PMID 24956101)
- ITGA4 protein promotes the reaction [Arsenic Trioxide results in increased positive regulation of protein localization to plasma membrane], in Precursor Cells, B-Lymphoid, Cell Line, Tumor (PMID 24956101)
- ITGA4 protein promotes the reaction [[Arsenic Trioxide results in increased positive regulation of protein localization to plasma membrane] which affects the localization of MMP9 protein], in Precursor Cells, B-Lymphoid, Cell Line, Tumor (PMID 24956101)
- Arsenic Trioxide results in decreased positive regulation of protein secretion, in Myeloid Progenitor Cells, Cell Line, Tumor (PMID 22922937)
- sulforaphane promotes the reaction [Arsenic Trioxide results in decreased positive regulation of protein secretion], in Myeloid Progenitor Cells, Cell Line, Tumor (PMID 22922937)
- Arsenic Trioxide results in increased positive regulation of protein sumoylation, in Cell Line, Tumor (PMID 21613260)
- Arsenic Trioxide results in increased positive regulation of protein sumoylation, in HEK293 Cells (PMID 26060329)
- Arsenic Trioxide results in increased positive regulation of protein sumoylation, in HeLa Cells (PMID 28318385)
- Arsenic Trioxide results in increased positive regulation of protein sumoylation, in HCT116 Cells (PMID 28318385)
- Arsenic Trioxide results in increased positive regulation of protein sumoylation, in HL-60 Cells (PMID 28318385)
- Arsenic Trioxide inhibits the reaction [3-(2,4-dichloro-5-methoxyphenyl)-2-sulfanyl-4(3H)-quinazolinone results in increased positive regulation of protein targeting to mitochondrion], in Hep G2 Cells (PMID 27318970)
- Arsenic Trioxide inhibits the reaction [[3-(2,4-dichloro-5-methoxyphenyl)-2-sulfanyl-4(3H)-quinazolinone results in increased positive regulation of protein targeting to mitochondrion] which affects the localization of PTGS2 protein], in Hep G2 Cells (PMID 27318970)
- Arsenic Trioxide promotes the reaction [Genistein results in increased positive regulation of reactive oxygen species biosynthetic process], in Myeloid Progenitor Cells, Cell Line, Tumor (PMID 25144547)
- Arsenic Trioxide promotes the reaction [Humic Substances results in increased positive regulation of reactive oxygen species biosynthetic process], in Cervix Uteri, Epithelial Cells, Cell Line, Tumor (PMID 25728215)
- Arsenic Trioxide promotes the reaction [Resveratrol results in increased positive regulation of reactive oxygen species biosynthetic process], in Myeloid Progenitor Cells, Cell Line, Tumor (PMID 25144547)
- Arsenic Trioxide results in increased positive regulation of reactive oxygen species biosynthetic process, in HEK293 Cells (PMID 25574600)
- Arsenic Trioxide results in increased positive regulation of reactive oxygen species biosynthetic process, in Retina, Cell Line, Tumor (PMID 25246272)
- Arsenic Trioxide results in increased positive regulation of reactive oxygen species biosynthetic process, in Myeloid Progenitor Cells, Cell Line, Tumor (PMID 25144547, 26110921)
- Arsenic Trioxide results in increased positive regulation of reactive oxygen species biosynthetic process, in Hep G2 Cells (PMID 25341331)
- Arsenic Trioxide results in increased positive regulation of reactive oxygen species biosynthetic process, in Lung, Cell Line, Tumor (PMID 24004876)
- Arsenic Trioxide results in increased positive regulation of reactive oxygen species biosynthetic process, in Osteoblasts, Cell Line, Tumor (PMID 27592447)
- Arsenic Trioxide results in increased positive regulation of reactive oxygen species biosynthetic process, in Cervix Uteri, Epithelial Cells, Cell Line, Tumor (PMID 25728215)
- Arsenic Trioxide results in increased positive regulation of reactive oxygen species biosynthetic process, in Umbilical Veins, Human Umbilical Vein Endothelial Cells, Cells, Cultured (PMID 27750169)
- Arsenic Trioxide results in increased positive regulation of reactive oxygen species biosynthetic process, in Jurkat Cells (PMID 31401084)
